IGKC: innate immunity interactions
Curated in InnateDB. Organism: Homo sapiens.

- Complex of 103 interactors (physical association). anti bait coimmunoprecipitation, peripheral blood, PMID 22278372
- ZSCAN20 interacts with IGKC (physical association). anti tag coimmunoprecipitation, epithelial cell, embryonic kidney cell line, PMID 26186194